Ribose-phosphate pyrophosphokinase 1 (gene PRS1, UniProt Q8E2H0, HMDBP14172); also called RPPK 1, 5-phospho-D-ribosyl alpha-1-diphosphate 1, Phosphoribosyl diphosphate synthase 1, Phosphoribosyl pyrophosphate synthase 1, P-Rib-PP synthase 1, PRPP synthase 1, PRPPase 1

Organism: Streptococcus agalactiae 2603V/R
EC: 2.7.6.1
Specific function: Involved in the biosynthesis of the central metabolite phospho-alpha-D-ribosyl-1-pyrophosphate (PRPP) via the transfer of pyrophosphoryl group from ATP to 1-hydroxyl of ribose-5-phosphate (Rib-5-P).
Domains: Pribosyl_synth (PF14572), Pribosyltran_N (PF13793)

Reactions
reaction R01049 (experimental data)

Associated metabolites
ribose-5-phosphate

Pathways
5-phospho-alpha-D-ribose 1-diphosphate biosynthesis; Biosynthesis of amino acids (map01230); Biosynthesis of secondary metabolites (map01110); Carbon metabolism (map01200); Microbial metabolism in diverse environments (map01120); Pentose phosphate pathway (map00030); Purine metabolism (map00230)

Gene Ontology
Biological process: nucleotide biosynthetic process; nucleoside metabolic process; ribonucleoside monophosphate biosynthetic process; 5-phosphoribose 1-diphosphate biosynthetic process
Cellular component: cytoplasm
Molecular function: ribose phosphate diphosphokinase activity; kinase activity; ATP binding; magnesium ion binding

References
PMID 12200547